B4galnt1 (MGI:MGI:1342057)
GO-CAM causal activity model. Organism: Mus musculus.

Annotated activities:
- B4galnt1 acts causally upstream of or within lipid storage (occurs in cerebral cortex) [PMID 10021458]
- B4galnt1 acts causally upstream of or within ganglioside biosynthetic process (occurs in brain) [PMID 10021458]
- B4galnt1 acts causally upstream of or within glycosphingolipid metabolic process (occurs in testis) [PMID 18308723]
- B4galnt1 acts causally upstream of or within spermatogenesis (occurs in seminiferous tubule) [PMID 18308723]